Tibolone Rapidly Attenuates the GABAB Response in Hypothalamic Neurones
Tibolone Rapidly Attenuates the GABAB Response in Hypothalamic Neurones. Jian Qiu, et al. J Neuroendocrinol. ;20(12):1310-1318. PMC2613946, F5

Schematic overview showing the membrane oestrogen receptor (mER) -mediated modulation of neurotransmitter regulated, G protein-coupled receptors in arcuate (POMC) neurones. Black colours are used to summarize the results of the current experiments. The cellular cascade activated by oestrogen (see Qiu et al., 2003) is shown in grey. Oestrogen activates a membrane-associated ER that is Gαq/11 -coupled to activation of phospholipase C that catalyzes the hydrolysis of membrane-bound phosphatidylinositol 4,5-biphosphate (PIP2) to inositol 1,4,5 triphosphate (IP3) and diacylglycerol (DAG). Calcium is released from intracellular stores (endoplasmic reticulum) by IP3, and DAG activates protein kinase Cδ (PKCδ). Through phosphorylation, adenylyl cyclase (ACVII) activity is upregulated by PKCδ. The generation of cAMP activates PKA, which can rapidly uncouple GABAB and μ-opioid (μ) receptors from their effector system through phosphorylation of a downstream effector molecule (e.g. the inwardly rectifying K+ channel, or GIRK). Tibolone (or 3βOH-tibolone) binds to mER and activates a different signalling pathway that involves PLC stimulation by Gα subunits of the Gαq/11 family and receptor-mediated hydrolysis of plasma membrane PIP2 (PIP2 depletion) that leads to inhibition of GIRK activity. Therefore, tibolone (or 3βOH-tibolone) through the mER intracellular signalling pathway dis-inhibit arcuate (POMC) neurones regulating the homeostasis.

Automatic matches of the figure's words to Homo sapiens gene names (unchecked): PLCD3, PLCG1, PLCD1, PLCB4, PRKACA, PLCZ1, PRKAR1A, PRKAR2A, PRKAR1B, PRKAR2B, PRKACG, PLCD4, PLCB2, PLCB3, MERTK, PRKACB, PLCG2, PLCB1, PLCE1
